Organism: Escherichia coli (strain K12 / DH10B)

Member: 3-phenylpropionate-dihydrodiol/cinnamic acid-dihydrodiol dehydrogenase, gene hcaB (ECDH10B_2708), UniProt B1XB16, EC 1.3.1.87
  3-(cis-5,6-dihydroxycyclohexa-1,3-dien-1-yl)propanoate + NAD(+) = 3-(2,3-dihydroxyphenyl)propanoate + NADH + H(+) [RHEA:25062]
  (2E)-3-(cis-5,6-dihydroxycyclohexa-1,3-dien-1-yl)prop-2-enoate + NAD(+) = (2E)-3-(2,3-dihydroxyphenyl)prop-2-enoate + NADH + H(+) [RHEA:25066]
  Function: Converts 3-phenylpropionate-dihydrodiol (PP-dihydrodiol) and cinnamic acid-dihydrodiol (CI-dihydrodiol) into 3-(2,3-dihydroxylphenyl)propanoic acid (DHPP) and 2,3-dihydroxicinnamic acid (DHCI), respectively.
  Evidence for the pathway: by sequence model
Member: 3-phenylpropionate/cinnamic acid dioxygenase ferredoxin--NAD(+) reductase component, gene hcaD (ECDH10B_2709), UniProt B1XB17, EC 1.18.1.3
  2 reduced [2Fe-2S]-[ferredoxin] + NAD(+) + H(+) = 2 oxidized [2Fe-2S]-[ferredoxin] + NADH [RHEA:16521]
  Cofactors: FAD
  Evidence for the pathway: by sequence model
Member: 3-phenylpropionate/cinnamic acid dioxygenase subunit beta, gene hcaF (ECDH10B_2706), UniProt B1XB14, EC 1.14.12.19
  3-phenylpropanoate + NADH + O2 + H(+) = 3-(cis-5,6-dihydroxycyclohexa-1,3-dien-1-yl)propanoate + NAD(+) [RHEA:20357]
  (E)-cinnamate + NADH + O2 + H(+) = (2E)-3-(cis-5,6-dihydroxycyclohexa-1,3-dien-1-yl)prop-2-enoate + NAD(+) [RHEA:25058]
  Evidence for the pathway: by sequence model
Member: 3-(3-hydroxy-phenyl)propionate/3-hydroxycinnamic acid hydroxylase, gene mhpA (ECDH10B_1359), UniProt B1XBJ4, EC 1.14.13.127
  3-(3-hydroxyphenyl)propanoate + NADH + O2 + H(+) = 3-(2,3-dihydroxyphenyl)propanoate + NAD(+) + H2O [RHEA:24785]
  (2E)-3-(3-hydroxyphenyl)prop-2-enoate + NADH + O2 + H(+) = (2E)-3-(2,3-dihydroxyphenyl)prop-2-enoate + NAD(+) + H2O [RHEA:27846]
  Cofactors: FAD
  Evidence for the pathway: by sequence model
Member: 2,3-dihydroxyphenylpropionate/2,3-dihydroxicinnamic acid 1,2-dioxygenase, gene mhpB (ECDH10B_1360), UniProt B1XBJ5, EC 1.13.11.16
  3-(2,3-dihydroxyphenyl)propanoate + O2 = (2Z,4E)-2-hydroxy-6-oxonona-2,4-dienedioate + H(+) [RHEA:23840]
  (2E)-3-(2,3-dihydroxyphenyl)prop-2-enoate + O2 = (2Z,4E,7E)-2-hydroxy-6-oxonona-2,4,7-trienedioate + H(+) [RHEA:25054]
  Cofactors: Fe(2+)
  Evidence for the pathway: by sequence model
Member: 2-hydroxy-6-oxononadienedioate/2-hydroxy-6-oxononatrienedioate hydrolase, gene mhpC (ECDH10B_1361), UniProt B1XBJ6, EC 3.7.1.14
  (2Z,4E)-2-hydroxy-6-oxonona-2,4-dienedioate + H2O = (2Z)-2-hydroxypenta-2,4-dienoate + succinate + H(+) [RHEA:34187]
  (2Z,4E,7E)-2-hydroxy-6-oxonona-2,4,7-trienedioate + H2O = (2Z)-2-hydroxypenta-2,4-dienoate + fumarate + H(+) [RHEA:34191]
  Function: Catalyzes the cleavage of the C5-C6 bond of 2-hydroxy-6-oxononadienedioate and 2-hydroxy-6-oxononatrienedioate, a dienol ring fission product of the bacterial meta-cleavage pathway for degradation of phenylpropionic acid.
  Evidence for the pathway: by sequence model

Pathway: 3-phenylpropanoate degradation (aromatic compound metabolism) in Escherichia coli (strain K12 / DH10B).
